Receptor: Prcp
Organism: Mus musculus
Protein name: Lysosomal Pro-X carboxypeptidase

Ligands in cell-cell communication lists:
Agt (Angiotensinogen): listed by Ding 2016